Organism: Bordetella bronchiseptica (strain ATCC BAA-588 / NCTC 13252 / RB50) (Alcaligenes bronchisepticus)

Sub-pathway: dimethylallyl diphosphate from (2E)-4-hydroxy-3-methylbutenyl diphosphate
Step 1 of 1: 4-hydroxy-3-methylbut-2-enyl diphosphate reductase, gene ispH (BB3256), UniProt Q7WHF2, EC 1.17.7.4
  isopentenyl diphosphate + 2 oxidized [2Fe-2S]-[ferredoxin] + H2O = (2E)-4-hydroxy-3-methylbut-2-enyl diphosphate + 2 reduced [2Fe-2S]-[ferredoxin] + 2 H(+) [RHEA:24488]
  dimethylallyl diphosphate + 2 oxidized [2Fe-2S]-[ferredoxin] + H2O = (2E)-4-hydroxy-3-methylbut-2-enyl diphosphate + 2 reduced [2Fe-2S]-[ferredoxin] + 2 H(+) [RHEA:24825]
  Cofactors: [4Fe-4S] cluster
  Function: Catalyzes the conversion of 1-hydroxy-2-methyl-2-(E)-butenyl 4-diphosphate (HMBPP) into a mixture of isopentenyl diphosphate (IPP) and dimethylallyl diphosphate (DMAPP). Acts in the terminal step of the DOXP/MEP pathway for isoprenoid precursor biosynthesis.
  Evidence for the pathway: by sequence model

Pathway: dimethylallyl diphosphate biosynthesis (isoprenoid biosynthesis) in Bordetella bronchiseptica (strain ATCC BAA-588 / NCTC 13252 / RB50) (Alcaligenes bronchisepticus).
